MNXR157545: Spontaneous conversion

Reaction: GDP-(2S,3S,6R)-3-hydroxy-5-amino-6-methyl-3,6-dihydro-2H-pyran (MNXM1093011) = GDP-(2S,3S,6R)-3-hydroxy-5-imino-6-methyloxane (MNXM1093012)
Not balanced or not checked.

The same reaction in each source database:
- BiGG GDPDDMANDS (Spontaneous conversion): GDP-(2S,3S,6R)-3-hydroxy-5-imino-6-methyloxane = H+ + GDP-(2S,3S,6R)-3-hydroxy-5-amino-6-methyl-3,6-dihydro-2H-pyran
